Review: the effect of light on the key pigment compounds of photosensitive etiolated tea plant
Review: the effect of light on the key pigment compounds of photosensitive etiolated tea plant. Cuinan Yue, et al. Bot Stud. 2021 Dec;62:21. PMC8665957, F2

Synthetic pathway of carotenoids (“**”: the key enzymes or genes that regulate carotenoid synthesis, and the dotted box is the degradation of carotenoids. The related enzymes and genes are shown in Table )
